# salutaridine reductase (NADPH)
EC 1.1.1.248
Class: Oxidoreductases > Acting on the CH-OH group of donors > With NAD+ or NADP+ as acceptor
Systematic name: salutaridinol:NADP+ 7-oxidoreductase

Reaction
salutaridinol + NADP+ = salutaridine + NADPH + H+

Reactions in KEGG
Salutaridinol + NADP+ <=> Salutaridine + NADPH + H+ (R04697)

Substrates
salutaridinol; NADP+

Products
salutaridine; NADPH; H+

Pathways
Isoquinoline alkaloid biosynthesis (map00950)
Metabolic pathways (map01100)
Biosynthesis of secondary metabolites (map01110)

Comment
Catalyses the reversible reduction of salutaridine to salutaridinol, which is a direct precursor of morphinan alkaloids in the poppy plant.

Orthologs
salutaridine reductase (NADPH) (SALR, K13392)

History
EC 1.1.1.248 created 1999, modified 2001

References
Gerady R and Zenk MH. Purification and characterization of salutaridine:NADPH 7-oxidoreductase from Papaver somniferum. Phytochemistry 34:125-132 (1993)
